Organism: Psychromonas ingrahamii (strain DSM 17664 / CCUG 51855 / 37)

Sub-pathway: CTP from cytidine
Step 1 of 3: Uridine kinase, gene udk (Ping_1489), UniProt A1SUY9, EC 2.7.1.48
  uridine + ATP = UMP + ADP + H(+) [RHEA:16825]
  cytidine + ATP = CMP + ADP + H(+) [RHEA:24674]
  Location: Cytoplasm
  Evidence for the pathway: by sequence model

Pathway: CTP biosynthesis via salvage pathway (pyrimidine metabolism) in Psychromonas ingrahamii (strain DSM 17664 / CCUG 51855 / 37).
